estradiol 17 beta-cypionate
Rattus norvegicus, Comparative Toxicogenomics Database, MeSH C007630

Interactions in context:
- estradiol 17 beta-cypionate promotes the reaction [[Tetrachlorodibenzodioxin co-treated with Gonadotropins, Equine] results in increased expression of FSHB protein] (PMID 12606454)
- estradiol 17 beta-cypionate promotes the reaction [[Tetrachlorodibenzodioxin co-treated with Gonadotropins, Equine] results in increased secretion of FSHB protein] (PMID 12606454)
- estradiol 17 beta-cypionate affects the reaction [methylmercuric chloride affects the secretion of GNRH1 protein] (PMID 16406600)
- estradiol 17 beta-cypionate affects the reaction [methylmercuric chloride affects the secretion of LHB protein] (PMID 16406600)
- estradiol 17 beta-cypionate promotes the reaction [[Tetrachlorodibenzodioxin co-treated with Gonadotropins, Equine] results in increased expression of LHB protein] (PMID 12606454)
- estradiol 17 beta-cypionate promotes the reaction [[Tetrachlorodibenzodioxin co-treated with Gonadotropins, Equine] results in increased secretion of LHB protein] (PMID 12606454)
